MNXR145979: phosphatidylglycerophosphate transport via ABC system (n-C18:0, periplasm)

Reaction: H(+) (MNXM1) [side 1] + ADP (MNXM40333) [side 1] + Phosphatidylglycerophosphate dioctadecanoyl (MNXM739999) [side 2] + phosphate (MNXM9) [side 1] = ATP (MNXM3) [side 1] + Phosphatidylglycerophosphate dioctadecanoyl (MNXM739999) [side 1] + H2O (WATER) [side 1]
Mass and charge balanced. Transport between compartments.
Compounds:
- H(+) (MNXM1; mnx:PROTON), H, charge 1, SMILES [H+]
- ADP (MNXM40333; chebi:456216), C10H12N5O10P2, charge -3, SMILES NC1=NC=NC2=C1N=CN2[C@@H]1O[C@H](COP(=O)([O-])OP(=O)([O-])[O-])[C@@H](O)[C@H]1O
- Phosphatidylglycerophosphate dioctadecanoyl (MNXM739999; seedM:cpd15547)
- phosphate (MNXM9; chebi:43474), HO4P, charge -2, SMILES [H]OP(=O)([O-])[O-]
- ATP (MNXM3; chebi:30616), C10H12N5O13P3, charge -4, SMILES NC1=NC=NC2=C1N=CN2[C@@H]1O[C@H](COP(=O)([O-])OP(=O)([O-])OP(=O)([O-])[O-])[C@@H](O)[C@H]1O
- H2O (WATER; mnx:WATER), H2O, charge 0, SMILES [H]O[H]

The same reaction in each source database:
- ModelSEED rxn09099 (phosphatidylglycerophosphate transport via ABC system (n-C18:0, periplasm); PGP180abcpp; phosphatidylglycerophosphate transport via ABC system (n-C18:0)): H2O [inside] + ATP [inside] + Phosphatidylglycerophosphate dioctadecanoyl [inside] = ADP [inside] + Phosphate [inside] + H+ [inside] + Phosphatidylglycerophosphate dioctadecanoyl [outside]
